Organism: Saccharomyces cerevisiae S288C
Source: YHTP2008, clusters from affinity purification and mass spectrometry

Subunits:
1. TAO3
2. YML081W

Complex: High-throughput cluster 293